T-box(Ser) regulon
Lactobacillus acidophilus NCFM, RegPrecise 3

Biological process: Amino acid metabolism
Effector: Ser-tRNA
Regulator family: RF00230
Regulog: T-box(Ser) - Lactobacillaceae
Regulator type: RNA regulatory element
Size: 1 genes in 1 operons
Method: comparative genomics reconstruction; positions are relative to the first gene's start codon

Regulated operons:
Operon serS
  Element: AAAATAGACGCAAAC... at -253 (score 77.6)
  serS (LBA1626): Seryl-tRNA synthetase (EC 6.1.1.11)
